Propafenone
Homo sapiens, Comparative Toxicogenomics Database, MeSH D011405

Propafenone results in decreased activity of protein:
- CYP1A1, CYP1B1 (PMID 33814510)
- KCNH2 (PMID 18724381)

Propafenone results in increased activity of protein:
- CASP3, CASP7 (PMID 22700542)

Propafenone affects the activity of protein:
- KCNH2 (PMID 16278312)

Interactions in context:
- Propafenone binds to and results in decreased activity of ADRB1 protein (PMID 6141285)
- Propafenone binds to and results in decreased activity of ADRB2 protein (PMID 6141285)
- CYP2D6 protein mutant form affects the susceptibility to Propafenone (PMID 12421483)
- CYP2D6 protein results in increased metabolism of Propafenone (PMID 35442037)
- Propafenone analog binds to and results in decreased activity of KCNH2 protein (PMID 21175572)
- Propafenone binds to and results in decreased activity of KCNH2 protein (PMID 21175572)
- Propafenone inhibits the reaction [KCNH2 protein results in increased transport of Thallium] (PMID 21158687)
- Propafenone inhibits the reaction [KCNK18 protein results in increased transport of Potassium] (PMID 12754259)
- Propafenone inhibits the reaction [SLC22A1 protein results in increased uptake of 1-Methyl-4-phenylpyridinium] (PMID 21641380)
- Propafenone inhibits the reaction [SLC22A3 protein results in increased uptake of 1-Methyl-4-phenylpyridinium] (PMID 21641380)
- Propafenone inhibits the reaction [SLC22A4 protein results in increased uptake of Tetraethylammonium] (PMID 21641380)
